# PIM
Type: protein family
Organism: Homo sapiens
Identifier: SIGNOR-PF34
Members: PIM1, PIM3, PIM2

Curated causal relations that act on it:
1. PRKACA (cAMP-dependent protein kinase catalytic subunit alpha) up-regulates the activity of PIM (protein family) by phosphorylation.
  Evidence (PMID 30017192; Homo sapiens, HEK-293 cell): In this study, we found that PKCα stabilized and activated PIM-1L by phosphorylation at Ser65. The PIM-1L phosphorylation suppressed sotrastaurin-induced apoptosis. These findings suggest that PKCα promotes cell survival and proliferation by upregulating PIM-1L in acute myeloid leukemia.
2. ERG (Transcriptional regulator ERG) increases the expression of PIM (protein family) by transcriptional regulation.
  Evidence (PMID 22140532; Homo sapiens, prostate epithelium cell line): ERG deregulation induces PIM1 over-expression and aneuploidy in prostate epithelial cells. The up-regulation of PIM1 induced by tERG over-expression significantly modified Cyclin B1 levels and increased the percentage of aneuploid cells in the RWPE-1 cell line after taxane-based treatment. Here we provide the first evidence for an ERG-mediated PIM1 up-regulation in prostate cells in vitro and in vivo, suggesting a direct effect of ERG transcriptional activity in the alteration of genetic stability.
3. STAT5A (Signal transducer and activator of transcription 5A) increases the expression of PIM (protein family) by transcriptional regulation.
  Evidence (PMID 15498859; Homo sapiens): Pim-1 is know to be up regulated by signal transducer and activator of transcription 5 (stat5)
  Evidence (PMID 29507660; Homo sapiens, MV4-11 cell): FLT3-ITD is the most frequent tyrosine kinase mutation in acute myeloid leukemia (AML) associated with poor prognosis. We previously reported that activation of STAT5 confers resistance to PI3K/Akt inhibitors on the FLT3-ITD-positive AML cell line MV4-11 and 32D cells driven by FLT3-ITD (32D/ITD) but not by FLT3 mutated in the tyrosine kinase domain (32D/TKD). Here, we report the involvement of Pim kinases expressed through STAT5 activation in acquisition of this resistance.
4. SGI-1776 (chemical) down-regulates PIM (protein family) by chemical inhibition.
  Evidence (Other; Homo sapiens; Selleck)